Organism: Hahella chejuensis KCTC 2396
Source: RegPrecise 3
Regulator type: Transcription factor
Size: 1 genes in 1 operons
Method: comparative genomics reconstruction; positions are relative to the first gene's start codon

Regulated operons:
Operon COG0348
  Site: ATCTGATATGGTTTT-(9)-TTCTGAAACTGTTTG at -102 (score 9.2)
  COG0348 (HCH_03522): Polyferredoxin

Regulon: YdcR regulon
Regulator family: GntR/MocR
Regulator locus tag: HCH_03523
Regulog: YdcR - Oceanospirillales/Alteromonadales
